YHR140W (SGD:S000001182)
Organism: Saccharomyces cerevisiae S288C
Type: Gene Ontology causal activity model

Annotated activities:
- YHR140W has no recorded molecular function [no data found: GO_REF:0000015]
- YHR140W has no recorded biological process [no data found: GO_REF:0000015]
Other statements:
- YHR140W (located in cytoplasm) [high throughput direct assay: PMID 22842922]
- YHR140W (located in endoplasmic reticulum) [high throughput direct assay: PMID 22842922]